TPH1 (Homo sapiens): relations recorded in Recon X
Pathway Commons derived these pairs by rule from the database's reactions. Any PMIDs belong to those reactions, and may not test the pair.

TPH1 catalyses a step that follows the step catalysed by ABCA1 [PMID 10727395, 12379098, 14770309, 14770310]; BCKDHB [PMID 10727395, 12379098]; HACD1 [PMID 8602861, 8661012, 10395894, 10721716, 10727395, 12379098 and 1 more]; HACD2 [PMID 8602861, 8661012, 10395894, 10721716, 10727395, 12379098 and 1 more]; OGDH [PMID 3298976, 4074362, 10727395, 12379098]; OGDHL [PMID 3298976, 4074362, 10727395, 12379098]; PDHA1 [PMID 7317032, 10727395, 12379098]; PDHA2 [PMID 7317032, 10727395, 12379098]; PDHB [PMID 7317032, 10727395, 12379098]; QDPR [PMID 3033643, 7986090, 8262916, 10727395, 10872454, 12379098 and 1 more]; SLC16A10 [PMID 10727395, 11827462, 12379098]; SLC6A14 [PMID 10727395, 11133652, 12379098, 12719981, 18195088]; SLC7A5 [PMID 7986090, 10727395, 12379098, 14770309, 14770310]; SLC7A6 [PMID 10727395, 12379098, 14770309, 14770310]; SPR [PMID 1883349, 10727395, 10872454, 12379098, 12511643]; TMEM91 [PMID 10727395, 12379098].
TPH1 catalyses a step that precedes the step catalysed by IDO1 [PMID 10564724, 10727395, 12379098]; PCBD1 [PMID 7744010, 7986090, 8352282, 8444860, 10727395, 10872454 and 2 more]; SLC18A2 [PMID 10727395, 12379098, 12827358, 15383652, 15475732, 17203304 and 1 more].
TPH1 controls consumption of 5,6,7,8-tetrahydrobiopterin [PMID 10727395, 10872454, 12379098, 12511643]; L-tryptophan [PMID 10727395, 12379098].
TPH1 controls production of 4a-hydroxytetrahydrobiopterin [PMID 10727395, 10872454, 12379098, 12511643]; 5-hydroxy-L-tryptophan [PMID 10727395, 12379098].